Drug: Tivozanib hydrochloride (USAN)
KEGG drug D10190
Also called: Tivozanib hydrochloride monohydrate; Fotivda (TN)

Properties:
- Formula: C22H19ClN4O5. HCl. H2O
- Exact mass: 508.0916
- Mol weight: 509.34

Efficacy:
- Antineoplastic, Angiogenesis inhibitor, Receptor tyrosine kinase inhibitor

Diseases:
- Renal cell carcinoma

Targets:
- VEGFR1 (FLT1)
- VEGFR2 (KDR)
- VEGFR3 (FLT4)
- KIT (CD117)
- PDGFRB

Pathways of the targets:
- MAPK signaling pathway (hsa04010)
- Ras signaling pathway (hsa04014)
- Rap1 signaling pathway (hsa04015)
- PI3K-Akt signaling pathway (hsa04151)
- VEGF signaling pathway (hsa04370)
- Focal adhesion (hsa04510)
- Pathways in cancer (hsa05200)

Metabolism:
- Enzyme: CYP3A4

Class:
- Antineoplastic
- DG01918  Tyrosine kinase inhibitor
- DG01917  Receptor tyrosine kinase inhibitor
- DG03203  VEGFR inhibitor
- Metabolizing enzyme substrate
- DG01633  CYP3A/CYP3A4 substrate
- DG02913  CYP3A4 substrate

Classification:
- Anatomical Therapeutic Chemical (ATC) classification > L ANTINEOPLASTIC AND IMMUNOMODULATING AGENTS > L01 ANTINEOPLASTIC AGENTS > L01E PROTEIN KINASE INHIBITORS > L01EK Vascular endothelial growth factor receptor (VEGFR) tyrosine kinase inhibitors > L01EK03 Tivozanib
- USP drug classification > Antineoplastics > Molecular Target Inhibitors > Tivozanib
- Drug groups > Antineoplastic > DG01918  Tyrosine kinase inhibitor > DG01917  Receptor tyrosine kinase inhibitor > DG03203  VEGFR inhibitor > DG01375  Tivozanib
- Drug groups > Metabolizing enzyme substrate > DG01633  CYP3A/CYP3A4 substrate > DG02913  CYP3A4 substrate > DG01375  Tivozanib
- Target-based classification of drugs > Protein kinases > Receptor tyrosine kinases (RTK) > PDGFR family > PDGFRB
- Target-based classification of drugs > Protein kinases > Receptor tyrosine kinases (RTK) > PDGFR family > KIT (CD117)
- Target-based classification of drugs > Protein kinases > Receptor tyrosine kinases (RTK) > VEGFR family > VEGFR1 (FLT1)
- Target-based classification of drugs > Protein kinases > Receptor tyrosine kinases (RTK) > VEGFR family > VEGFR2 (KDR)
- Target-based classification of drugs > Protein kinases > Receptor tyrosine kinases (RTK) > VEGFR family > VEGFR3 (FLT4)
- New drug approvals in the USA [br08319.html] > New molecular entities and new therapeutic biological products
- New drug approvals in Europe [br08329.html] > European public assessment reports (EPAR) authorised medicine
- New drug approvals in the USA, Europe and Japan [br08328.html] > Approval dates by FDA, EMA and PMDA
- Drug metabolizing enzymes and transporters [br08309.html] > Drug metabolizing enzymes

Comment:
- ATC code: L01EK03
- Chemical structure group: DG01375
- Product (DG01375): D10190<US>

Cross-references:
- CAS: 682745-41-1
- PubChem: 135626908
- LigandBox: D10190
